Organism: Laribacter hongkongensis (strain HLHK9)

Sub-pathway: L-isoleucine from 2-oxobutanoate
Step 2 of 4: Ketol-acid reductoisomerase (NADP(+)), gene ilvC (LHK_00158), UniProt C1DA41, EC 1.1.1.86
  (2R)-2,3-dihydroxy-3-methylbutanoate + NADP(+) = (2S)-2-acetolactate + NADPH + H(+) [RHEA:22068]
  (2R,3R)-2,3-dihydroxy-3-methylpentanoate + NADP(+) = (S)-2-ethyl-2-hydroxy-3-oxobutanoate + NADPH + H(+) [RHEA:13493]
  Cofactors: Mg(2+)
  Function: Involved in the biosynthesis of branched-chain amino acids (BCAA). Catalyzes an alkyl-migration followed by a ketol-acid reduction of (S)-2-acetolactate (S2AL) to yield (R)-2,3-dihydroxy-isovalerate. In the isomerase reaction, S2AL is rearranged via a Mg-dependent methyl migration to produce 3-hydroxy-3-methyl-2-ketobutyrate (HMKB). In the reductase reaction, this 2-ketoacid undergoes a metal-dependent reduction by NADPH to yield (R)-2,3-dihydroxy-isovalerate.
  Evidence for the pathway: by sequence model

Pathway: L-isoleucine biosynthesis (amino-acid biosynthesis) in Laribacter hongkongensis (strain HLHK9).
